Organism: Saccharomyces cerevisiae S288C
Source: Gene Ontology annotations (SGD)

Activated targets (1):
- NTH1 (P32356), alpha,alpha-trehalase NTH1: target of enzyme activator activity, direct assay, PMID 29087344

Protein: BMH1
Regulator gene: S000000979, 14-3-3 family protein BMH1
